CAM1 (SGD:S000005969)
Organism: Saccharomyces cerevisiae S288C
Type: Gene Ontology causal activity model

Annotated activities:
- CAM1 has DNA-binding transcription factor activity [mutant phenotype: PMID 12824466]
- CAM1 has calcium ion binding [direct assay: PMID 8465602]
- CAM1 has core promoter sequence-specific DNA binding; input MXR1 [direct assay: PMID 12824466]
- CAM1 has guanyl-nucleotide exchange factor activity [direct assay: PMID 3528160]
- CAM1 acts in regulation of translational termination [genetic interaction: PMID 19545407]
- CAM1 acts in translational elongation [direct assay: PMID 3528160]
- CAM1 acts in positive regulation of transcription by RNA polymerase II (input MXR1) [mutant phenotype: PMID 12824466]
- CAM1 has phospholipid binding [direct assay: PMID 8465602]
Other statements:
- CAM1 (located in cytoplasmic stress granule) [high throughput direct assay: PMID 26777405]
- CAM1 (located in nucleus) [direct assay: PMID 12824466]